C1x-C2x:*-*:C8y+C8y-C2y+C2y; C1x-C2x:*-*:C8y+C8y-C2y+C8y; C1x-C2x:*-*:C8y+C8y-C2y+C8y; C8y-C1y:*-*:C1b+C8y+C8y-C1b+C1z+C2y; C8y-C1y:*-*:C1b+C8y+C8y-C1b+C1z+C2y; C8y-C1z:*-C1a:C1b+C8y+C8y-C1b+C1y+C2y; C8y-C1z:*-C1a:C1b+C8y+C8y-C1b+C1y+C2y; N4x-N2x:*-*:C8y+C8y-C2y+C2y
KEGG reaction class RC00871 (atom-type changes at the reaction centre, the different atoms and the matched atoms)

[Substrate-product pairs]
- Uroporphyrinogen III / Precorrin 2

[Reactions]
- 2 S-Adenosyl-L-methionine + Uroporphyrinogen III <=> 2 S-Adenosyl-L-homocysteine + Precorrin 2 (R03194)

[Pathways]
- Porphyrin metabolism (rn00860)
- Metabolic pathways (rn01100)
- Biosynthesis of secondary metabolites (rn01110)
- Microbial metabolism in diverse environments (rn01120)
- Biosynthesis of cofactors (rn01240)

[Orthologs]
- uroporphyrin-III C-methyltransferase [EC:2.1.1.107] (K00589)
- uroporphyrin-III C-methyltransferase / precorrin-2 dehydrogenase / sirohydrochlorin ferrochelatase [EC:2.1.1.107 1.3.1.76 4.99.1.4] (K02302)
- uroporphyrin-III C-methyltransferase [EC:2.1.1.107] (K02303)
- uroporphyrin-III C-methyltransferase [EC:2.1.1.107] (K02496)
- uroporphyrinogen III methyltransferase / synthase [EC:2.1.1.107 4.2.1.75] (K13542)
- uroporphyrinogen III methyltransferase / synthase [EC:2.1.1.107 4.2.1.75] (K13543)
